TLL1
Organism: Homo sapiens
Identifier: O43897
Protein name: Tolloid-like protein 1

Regulation collected from pathway and interaction resources:
CREB1 (Cyclic AMP-responsive element-binding protein 1) activates TLL1 [SPIKE; PMID 20864035]

Intercellular roles and location: ecm, ecm regulator, extracellular, intracellular, secreted